Organism: Cucumis sativus (Cucumber)

Member: Phosphoenolpyruvate carboxykinase (ATP), gene PCK, UniProt P42066, EC 4.1.1.49
  oxaloacetate + ATP = phosphoenolpyruvate + ADP + CO2 [RHEA:18617]
  Location: Cytoplasm

Pathway: gluconeogenesis (carbohydrate biosynthesis) in Cucumis sativus (Cucumber).
